RBM15B: pathway-derived functional interactions
Reactome functional interaction network. Organism: Homo sapiens.

- RBM15B is acted on by [expression control] ATF3, CTCF.